Enzyme class EC 3.9.1.-: Hydrolases > Acting on phosphorus-nitrogen bonds > Acting on phosphorus-nitrogen bonds

Members:

- EC 3.9.1.1: phosphoamidase. N-phosphocreatine + H2O = creatine + phosphate
- EC 3.9.1.2: protein arginine phosphatase. N(omega)-phospho-L-arginyl-[protein] + H2O = L-arginyl-[protein] + phosphate
- EC 3.9.1.3: phosphohistidine phosphatase. (1) N(tele)-phospho-L-histidyl-[protein] + H2O = L-histidyl-[protein] + phosphate. (2) N(pros)-phospho-L-histidyl-[protein] + H2O = L-histidyl-[protein] + phosphate
